ABCA1 (ATP-binding cassette, sub-family A (ABC1), member 1)
Signalling relations curated in SPIKE. Organism: Homo sapiens.

- Upstream: CREB1 activates (+) ABCA1 by transcription regulation. CREB1 TF target genes [Sherman 2010, PMID 20864035]
- Upstream: MIR33B inhibits (-) ABCA1. Luciferase activity assay [Najafi-Shoushtari 2010, PMID 20466882]
- Upstream: MIR33A inhibits (-) ABCA1. Luciferase activity assay [Najafi-Shoushtari 2010, PMID 20466882]
- Interacts with: UTRN (Y2H) [PMID 17145710]; ARHGEF12 (Y2H) [PMID 17145710]; DLG3 (Y2H) [PMID 17145710]; DLG2 (Y2H) [PMID 17145710]; DTNB (Y2H) [PMID 17145710]; MPDZ (Y2H) [PMID 17145710]; LIN7B (Y2H) [PMID 17145710]; SNTB1 (Y2H) [PMID 17145710]; SNTA1 (Y2H) [PMID 17145710]; SNTB2 (Y2H) [PMID 12054535, 17145710]